Source: MetaCyc pathway diagram

Processes:
1. 2-oxoglutarate + coenzyme A + 2 an oxidized ferredoxin [iron-sulfur] cluster <=> 2 a reduced ferredoxin [iron-sulfur] cluster + H+ + succinyl-CoA + CO2
   catalysed by: 2-oxoglutarate synthase (β subunit, α subunit) (needs or is activated by a [4Fe-4S] iron-sulfur cluster, thiamine diphosphate) (inhibited by coenzyme A); 2-oxoglutarate synthase (OorB, OorD, OorC, OorA); 2-oxoglutarate synthase (KorB, KorA, KorD, KorG); 2-oxoglutarate:ferredoxin oxidoreductase (KorA, KorB); OGOR (KorB, KorA); OFOR (2-oxoacid:ferredoxin oxidoreductase β subunit, 2-oxoacid:ferredoxin oxidoreductase α subunit)
2. succinyl-CoA + ADP + phosphate <=> coenzyme A + ATP + succinate
   catalysed by: succinyl-CoA synthetase; succinyl-CoA synthetase (SucC, SucD) (needs or is activated by ADP, Mg2+); Succinyl-CoA ligase [ADP-forming] (SucD, SucC); succinate-CoA ligase; (ADP-forming) succinyl-CoA ligase (succinyl-CoA ligase alpha subunit, (ADP-forming) succinyl-CoA ligase beta subunit); succinyl-CoA synthetase [mitochondrion]; succinyl-CoA synthetase (SucC, SucD); succinyl-CoA synthetase (succinyl-CoA synthetase β subunit, succinyl-CoA synthetase α-2 subunit); succinyl-CoA synthetase (succinyl-CoA synthetase α subunit, succinyl-CoA synthetase β subunit)
3. D-threo-isocitrate <=> succinate + glyoxylate
   catalysed by: Icl; Icl (needs or is activated by Mn2+, Mg2+) (inhibited by oxalate, itaconate, 3-nitropropanoate, (S)-malate, 3-bromopyruvate, itaconic anhydride); AceA (needs or is activated by Mg2+) (inhibited by itaconate, 3-phospho-D-glycerate, 5,5'-dithio-bis-2-nitrobenzoate, methylmalonate, Hg2+, malonate, iodoacetate, cis-aconitate, 3-nitropropanoate, chloride, 2-oxoglutarate, allicin, oxalate, 2-hydroxymalonate, glycolate, phosphoenolpyruvate, Ca2+, succinate)
4. an electron-transfer quinone + succinate => an electron-transfer quinol + fumarate
   catalysed by: SdhA [membrane]; succinate dehydrogenase complex (complex II subunit 8, complex II subunit 1, complex II subunit 5, complex II subunit 3, complex II subunit 4, complex II subunit 7, complex II subunit 2, complex II subunit 6) (needs or is activated by ATP [mitochondrial membrane part], UQH2 [mitochondrial membrane part]) (inhibited by oxaloacetate [mitochondrial membrane part], thenoyl trifluoro acetone [mitochondrial membrane part]); SDH (succinate dehydrogenase cytochrome b, succinate dehydrogenase flavoprotein, succinate dehydrogenase membrane anchor subunit, succinate dehydrogenase iron-sulfur protein subunit)
5. fumarate + H2O <=> (S)-malate
   catalysed by: FumC; fumarate hydratase; FumA (needs or is activated by a [4Fe-4S] iron-sulfur cluster) (inhibited by 2-hydroxy-3-nitropropionate, Cd2+, superoxide, Zn2+, Ag+, Hg2+); FumC (inhibited by citrate, tungstate); fumarase; fumarase (inhibited by NAD+ [mitochondrial matrix], ATP [mitochondrial matrix], meso-tartrate [mitochondrial matrix]); FumB (inhibited by superoxide); FumE; FumD
6. acetyl-CoA + glyoxylate + H2O => coenzyme A + (S)-malate + H+
   catalysed by: YIR031C; GlcB [plasma membrane]; malate synthase; GlcB (needs or is activated by Mg2+) (inhibited by pyruvate, oxalate, glycolate); YNL117W; MLS; GlcB [plasma membrane] (needs or is activated by Mn2+ [plasma membrane], Mg2+ [plasma membrane]) (inhibited by 3-bromopyruvate [plasma membrane], (S)-malate [plasma membrane], phosphoenolpyruvate [plasma membrane], oxalate [plasma membrane]); malate/β-methylmalate synthase; AceB (needs or is activated by Mg2+) (inhibited by oxalate, pyruvate)
7. (S)-malate + NAD+ <=> NADH + oxaloacetate + H+
   catalysed by: malate dehydrogenase; Mdh; malate dehydrogenase [mitochondrion]; cytosolic malate dehydrogenase; malate dehydrogenase (NAD); mitochondrial malate dehydrogenase [mitochondrial matrix]; malate dehydrogenase (NAD) [chloroplast]
8. oxaloacetate + H2O + acetyl-CoA => H+ + citrate + coenzyme A
   catalysed by: CitZ; citrate synthase; YPR001W; GltA; GltA (needs or is activated by K+, acetyl-CoA) (inhibited by propanoyl-CoA, NADH, ATP, oxaloacetate, carboxymethyl-CoA, NAD+, 2-oxoglutarate); PrpC; citrate synthase (mitochondrial) [mitochondrion]; AarA
9. citrate <=> cis-aconitate + H2O
   catalysed by: Acn; AcnA; AcnB; IRP1; aconitase; YLR304C; mitochondrial aconitate hydratase [mitochondrial matrix]
10. H2O + cis-aconitate <=> D-threo-isocitrate
   catalysed by: YLR304C; aconitase; AcnB; mitochondrial aconitate hydratase [mitochondrial matrix]; AcnA; IRP1; Acn
11. NADP+ + D-threo-isocitrate <=> CO2 + NADPH + 2-oxoglutarate
   catalysed by: NADP-dependent isocitrate dehydrogenase (inhibited by 2-oxoglutarate); Idh (needs or is activated by NADPH) (inhibited by oxaloacetate); Icd; Rv3339c; IDP; Icd (needs or is activated by Mn2+) (inhibited by phenylglyoxal, glyoxylate, phosphoenolpyruvate, 3-oxalomalate, oxaloacetate); NADP+-dependent isocitrate dehydrogenase; mitochondrial NADP(+)-dependent isocitrate dehydrogenase
12. 2-oxoglutarate + an aminated amino group donor => glu + a deaminated amino group donor

The pathway described above is: TCA cycle V (2-oxoglutarate synthase)

Identifier: PWY-6969
